MYOD1 (Homo sapiens): relations recorded in Comparative Toxicogenomics Database

MYOD1 is affected by (+)-catechin [PMID 24763279]; (S)-naringenin [PMID 36235125]; 17beta-estradiol [PMID 19432593]; 17beta-hydroxy-5alpha-androstan-3-one [PMID 12960001, 17440010]; Resveratrol [PMID 23557933]; aflatoxin B1 [PMID 30157460]; arsenite(3-) [PMID 23974009]; benzo[a]pyrene [PMID 27901495]; bisphenol A [PMID 36235125, 36982678]; boric acid [PMID 25637568]; butanal [PMID 26079696]; carmustine [PMID 15980968]; isotretinoin [PMID 20436886]; quercetin [PMID 28450151, 36982678]; raloxifene hydrochloride [PMID 19432593]; tamoxifen [PMID 19432593].